# Decamethonium
KEGG compound C11733

Properties:
* Formula: C16H38N2
* Exact mass: 258.3035
* Mol weight: 258.49

Pathways:
* Nicotinic cholinergic receptor antagonists (map07221)

Cross-references:
* CAS: 156-74-1
* PubChem: 13898
* ChEBI: 41934
* PDB-CCD: DME[PDBj]
* J-GLOBAL: J6.129H
